NBA1 (SGD:S000005431)
Organism: Saccharomyces cerevisiae S288C
Type: Gene Ontology causal activity model

Annotated activities:
- NBA1 acts in establishment of protein localization (input RGA1; ends in cellular bud scar) [PMID 29074565]
- NBA1 has no recorded molecular function [GO_REF:0000015]
- NBA1 acts in axial cellular bud site selection [PMID 29074565]
- NBA1 acts in regulation of protein localization to cell division site (input AIM44) [PMID 28148650]
Other statements:
- NBA1 (located in cell division site) [PMID 25416945]
- NBA1 (located in cellular bud neck septin collar) [PMID 30341817]
- NBA1 (located in cellular bud neck split septin rings) [PMID 30341817]
- NBA1 (located in cellular bud neck) [PMID 14562095]
- NBA1 (located in cellular bud neck) [PMID 18086883]
- NBA1 (located in cellular bud scar) [PMID 25416945]
- NBA1 (located in cellular bud scar) [PMID 30341817]
- NBA1 (located in cytoplasm) [PMID 14562095]
- NBA1 (located in cytoplasm) [PMID 18086883]